ModelSEED biochemistry: compounds

6-aza-uridine (cpd22181): formula C8H11N3O6, charge 0, mass 245.0; SMILES O=c1cnn([C@@H]2O[C@H](CO)[C@@H](O)[C@H]2O)c(=O)[nH]1; InChIKey WYXSYVWAUAUWLD-SHUUEZRQSA-N; synonyms 2-beta-D-Ribofuranosyl-1,2,4-triazine-3,5(2H,4H)-dione; 2-beta-D-ribofuranosyl-1,2,4-triazine-3,5(2H,4H)-dione; 2beta-D-Ribofuranosyl-as-triazine-3,5(2H,4H)-dione; 3,5-Dioxo-2,3,4,5-tetrahydro-1,2,4-triazine riboside; 6-Azauracil 1-riboside; 6-azauridine; Azauridine; azauridine; MetaCyc 6-AZAURIDINE; ChEBI 35668; reaction: ATP + 6-aza-uridine <=> ADP + H+ + 6-azauridine 5'-phosphate (rxn55561)
6-Acetyl-Beta-D-Galactosides (cpd22182): formula C8H13O7R, charge 0; SMILES *O[C@@H]1O[C@H](COC(C)=O)[C@H](O)[C@H](O)[C@H]1O; synonyms 6-acetyl-beta-D-galactoside; MetaCyc 6-Acetyl-Beta-D-Galactosides; reaction: Acetyl-CoA + Beta-D-Galactosides <=> CoA + 6-Acetyl-Beta-D-Galactosides (rxn19743)
6-H-5-I-2-methylhexanoates (cpd22183): formula C10H17O3, charge -1, mass 186.0; SMILES C=C(C)C(CO)CCC(C)C(=O)[O-]; InChIKey QJXGZJIBSSFJPK-UHFFFAOYSA-M; synonyms a 6-hydroxy-5-isopropenyl-2-methylhexanoate; a 6-hydroxyisoprop(en)ylmethylhexanoate; MetaCyc 6-H-5-I-2-methylhexanoates; reaction: H2O + 6-isopropenyl-3-methyloxepan-2-one => H+ + 6-H-5-I-2-methylhexanoates (rxn25573)
6-hydroxy-3-hexenoyl-CoA (cpd22184): formula C27H40N7O18P3S, charge -4, mass 879.0; SMILES CC(C)(COP(=O)([O-])OP(=O)([O-])OC[C@H]1O[C@@H](n2cnc3c(N)ncnc32)[C@H](O)[C@@H]1OP(=O)([O-])[O-])[C@@H](O)C(=O)NCCC(=O)NCCSC(=O)C/C=C\CCO; InChIKey HZHMFZAKYSAIGU-YINSCCIPSA-J; synonyms 6-hydroxy-3-hexenoyl-coenzyme A; 6-hydroxyhex-3-enoyl-coenzyme A; MetaCyc 6-HYDROXY-3-HEXENOYL-COA
6-Hydroxy-3-isopropenylheptanoates (cpd22185): formula C10H17O3, charge -1, mass 186.0; SMILES C=C(C)C(CCC(C)O)CC(=O)[O-]; InChIKey NQYDFAGFKCSWGI-UHFFFAOYSA-M; synonyms 6-hydroxy-3-(prop-1-en-2-yl)heptanoate; 6-hydroxy-3-isopropenylheptanoate; 6-hydroxy-3-isopropenylheptanoate(1-); a 6-hydroxy-3-isopropenylheptanoate; MetaCyc 6-Hydroxy-3-isopropenylheptanoates; ChEBI 64224; reaction: H2O + 4-isopropenyl-7-methyloxepan-2-one => H+ + 6-Hydroxy-3-isopropenylheptanoates (rxn25538)
6-Hydroxy-37-dimethyloctanoate (cpd22186): formula C10H19O3, charge -1, mass 188.0; SMILES CC(CCC(O)C(C)C)CC(=O)[O-]; InChIKey IQBGVZDRJBTLDN-UHFFFAOYSA-M; synonyms a 6-hydroxy-3,7-dimethyloctanoate; MetaCyc 6-Hydroxy-37-dimethyloctanoate; reaction: H2O + 7-isopropyl-4-methyloxepan-2-ones => H+ + 6-Hydroxy-37-dimethyloctanoate (rxn25959)
6-methyl indole (cpd22187): formula C9H9N, charge 0, mass 131.0; SMILES Cc1ccc2cc[nH]c2c1; InChIKey ONYNOPPOVKYGRS-UHFFFAOYSA-N; MetaCyc 6-METHYL-INDOLE
6-Phospho-b-D-galactosides (cpd22188): formula C6H10O9PR, charge -2; SMILES *O[C@@H]1O[C@H](COP(=O)([O-])[O-])[C@H](O)[C@H](O)[C@H]1O; MetaCyc 6-Phospho-b-D-galactosides; reaction: H2O + 6-Phospho-b-D-galactosides <=> 6-Phospho-D-galactose + Alcohols (rxn18993)
6-S-acetyl-dihydrolipoate (cpd22192): formula C3H8OS2, charge 0, mass 124.0; SMILES CC(O)SCS; InChIKey DENGDVFMBXPISV-UHFFFAOYSA-N; synonyms 6-S-acetyldihydrolipoate; MetaCyc 6-S-ACETYL-DIHYDROLIPOATE
6-seleno-octanoate (cpd22193): formula C8H15O2Se, charge -1, mass 223.0; SMILES CCC([SeH])CCCCC(=O)[O-]; InChIKey NGULRGPCJYXEPL-UHFFFAOYSA-M; MetaCyc 6-SELENO-OCTANOATE
6-SULFO-ALPHA-ETCETERA-ACYLGLYCEROL (cpd22194): formula C22H35O22R2S, charge -1; SMILES *OC[C@H](CO[C@H]1O[C@H](CO[C@H]2O[C@H](CO[C@H]3O[C@H](COS(=O)(=O)[O-])[C@@H](O)[C@H](O)[C@H]3O)[C@@H](O)[C@H](O)[C@H]2O)[C@@H](O)[C@H](O)[C@H]1O)OC(*)=O; synonyms a 6-sulfo-alpha-D-glucosyl-1,6-alpha-D-glucosyl-1,6-alpha-D-glucosyl-1,3-1-O-alkyl-2-O-acylglycerol; MetaCyc 6-SULFO-ALPHA-ETCETERA-ACYLGLYCEROL; reaction: 3-phosphoadenylylsulfate + ALPHA-D-GLUCOSYL-ETCETERA-ACYLGLYCEROL <=> Adenosine 3-5-bisphosphate + H+ + 6-SULFO-ALPHA-ETCETERA-ACYLGLYCEROL (rxn17733)
6-thio-octanoate (cpd22195): formula C8H15O2S, charge -1, mass 176.0; SMILES CCC(S)CCCCC(=O)[O-]; InChIKey LABZAONVGARYLS-UHFFFAOYSA-M; MetaCyc 6-THIO-OCTANOATE
6-a-D-mannosyl-b-D-mannosyl-R (cpd22196): formula C12H21O11R2, charge 0; SMILES **O[C@@H]1O[C@H](CO[C@H]2O[C@H](CO)[C@@H](O)[C@H](O)[C@@H]2O)[C@@H](O)[C@H](O)[C@@H]1O; MetaCyc 6-a-D-mannosyl-b-D-mannosyl-R; reaction: UDP-N-acetylglucosamine + 6-a-D-mannosyl-b-D-mannosyl-R <=> UDP + H+ + NAc-Glc-Man-Man-R (rxn17523)
(6R)-6-fluoro-5-enolpyruvylshikimate 3-phosphate (cpd22202): formula C11H12FO9P, charge -2, mass 340.0; SMILES CC(=O)C(=O)O[C@H]1[C@H](O)[C@@H](OP(C)(=O)[O-])C=C(C(=O)[O-])[C@H]1F; InChIKey MODYGSLWCJGTMS-JQCXWYLXSA-L; synonyms (6R)-6-fluoro-5-enolpyruvoylshikimate 3-phosphate; (6R)-6-fluoro-EPSP; MetaCyc 6R-6-FLUORO-EPSP
(6S)-6-fluoro-5-enolpyruvylshikimate-3-phosphate (cpd22203): formula C11H12FO9P, charge -2, mass 340.0; SMILES CC(=O)C(=O)O[C@H]1[C@H](O)[C@@H](OP(C)(=O)[O-])C=C(C(=O)[O-])[C@@H]1F; InChIKey MODYGSLWCJGTMS-RBXMUDONSA-L; synonyms (6S)-6-fluoro-5-enolpyruvoylshikimate 3-phosphate; (6S)-6-fluoro-EPSP; MetaCyc 6S-6-FLUORO-EPSP
7-Beta-Hydroxysteroids (cpd22204): formula C19H31OR, charge 0; SMILES *C1CCC2C3C(CCC12C)C1(C)CCCCC1C[C@@H]3O; synonyms 7beta-hydroxy steroids; a 7-beta-hydroxysteroid; a 7beta-hydroxysteroid; MetaCyc 7-Beta-Hydroxysteroids; ChEBI 35349; reaction: NADP + 7-Beta-Hydroxysteroids <=> NADPH + H+ + 7-Oxosteroids (rxn16864)
7''-O-phosphohygromycin B (cpd22207): formula C20H39N3O16P, charge 1, mass 607.0; SMILES C[NH2+][C@H]1C[C@@H]([NH3+])[C@H](O)[C@@H](O[C@@H]2O[C@H](CO)[C@H](O)[C@@H]3OC4(O[C@H]23)O[C@H]([C@H]([NH3+])COP(=O)([O-])[O-])[C@H](O)[C@H](O)[C@H]4O)[C@@H]1O; InChIKey DDJWTKQJOKVHBW-GNNWKVJVSA-O; MetaCyc 7-O-PHOSPHOHYGROMYCIN-B; reaction: ATP + Hygromycin B <=> ADP + H+ + 7''-O-phosphohygromycin B (rxn19920)
7-Oxosteroids (cpd22208): formula C19H29OR, charge 0; SMILES *C1CCC2C3C(=O)CC4CCCCC4(C)C3CCC12C; synonyms 7-oxo steroids; a 7-oxosteroid; MetaCyc 7-Oxosteroids; ChEBI 47789; reaction: NADP + 7-Beta-Hydroxysteroids <=> NADPH + H+ + 7-Oxosteroids (rxn16864)
7-methoxyisoflavones (cpd22211): formula C16H6O3R8, charge 0; SMILES *c1cc(C2C(=O)c3c(*)c(*)c(OC)c(*)c3OC2*)c(*)c(*)c1*; MetaCyc 7-methoxyisoflavones; reaction: S-Adenosyl-L-methionine + 7-hydroxyisoflavones <=> S-Adenosyl-homocysteine + H+ + 7-methoxyisoflavones (rxn24139)
8-Hydroxyfurocoumarins (cpd22212): formula C11HO4R5, charge 0; SMILES *c1oc2c(O)c3oc(=O)c(*)c(*)c3c(*)c2c1*; MetaCyc 8-Hydroxyfurocoumarins; reaction: S-Adenosyl-L-methionine + 8-Hydroxyfurocoumarins <=> S-Adenosyl-homocysteine + H+ + 8-Methoxyfurocoumarins (rxn17431)
8-Methoxyfurocoumarins (cpd22213): formula C12H3O4R5, charge 0; SMILES *c1oc2c(OC)c3oc(=O)c(*)c(*)c3c(*)c2c1*; MetaCyc 8-Methoxyfurocoumarins; reaction: S-Adenosyl-L-methionine + 8-Hydroxyfurocoumarins <=> S-Adenosyl-homocysteine + H+ + 8-Methoxyfurocoumarins (rxn17431)
8-seleno-octanoate (cpd22214): formula C8H15O2Se, charge -1, mass 223.0; SMILES O=C([O-])CCCCCCC[SeH]; InChIKey ACMOVNIKRZBUSQ-UHFFFAOYSA-M; MetaCyc 8-SELENO-OCTANOATE
8-thio-octanoate (cpd22215): formula C8H15O2S, charge -1, mass 176.0; SMILES O=C([O-])CCCCCCCS; InChIKey FYEMIKRWWMYBFG-UHFFFAOYSA-M; MetaCyc 8-THIO-OCTANOATE
9-cis-Epoxycarotenoids (cpd22216): formula C29H39O2R, charge 0; SMILES */C(C)=C/C=C/C(C)=C/C=C/C=C(C)/C=C/C=C(C)\C=C\[C@@]12O[C@]1(C)C[C@@H](O)CC2(C)C; synonyms a 9-cis-epoxycarotenoid; MetaCyc 9-cis-Epoxycarotenoids; reaction: O2 + 9-cis-Epoxycarotenoids <=> Xanthoxin + 12-apo-Carotenals (rxn24539)
a-dglc-HEX-1:5 (cpd22218): synonyms Glcp; a-dglc-HEX-1:4; alpha-D-Glcp; alpha-D-Quip; alpha-Glc; alpha-Glcf; MetaCyc A-DGLC-HEX-1:4, A-DGLC-HEX-1:4_6:A, A-DGLC-HEX-1:5
a-dglc-HEX-1:5 (cpd22219): synonyms 6:a; 6d-Hex; D-GalA; GalA; GlcA; HexA; L-IdoA; a-HEX-1:5; MetaCyc A-DGAL-HEX-1:5_6:A, A-DGLC-HEX-1:5_6:A, A-DIDO-HEX-1:5_6:A
a-dxyl-PEN-1:5 (cpd22220): synonyms alpha-D-Xylp; alpha-Xyl; MetaCyc A-DXYL-PEN-1:5
A-GLYCEROL-ESTER (cpd22223): formula C4H7O4R, charge 0; SMILES *C(=O)OCC(O)CO; synonyms a glycerol ester; MetaCyc A-GLYCEROL-ESTER; reaction: kdo2-lipid a + Phospholipids <=> hepta-acylated KDO(2)-lipid (A) + A-GLYCEROL-ESTER (rxn25992)
a-lgal-HEX-1:5 (cpd22224): synonyms 6:d; D-Qui-ol; D-Quip; D-Rhap; Fucp; L-Rhap; Qui-ol; Quip; MetaCyc A-DGAL-HEX-1:4_6:D, A-DGAL-HEX-1:5_6:D, A-DMAN-HEX-1:5_6:D
A-PHTHALYLAMIDE (cpd22226): formula C8H5NO3R, charge -1; SMILES *NC(=O)c1ccccc1C(=O)[O-]; synonyms a phthalyl (N substituted) amide; a phthalylamide; MetaCyc A-PHTHALYLAMIDE; reaction: H2O + A-PHTHALYLAMIDE <=> Phthalate + Substituted amine (rxn18170)
D-abequosyl-D-mannosyl-L-rhamnosyl-D-galactose-1-diphospholipid (cpd22227): formula C29H46O28P2R2, charge -2; SMILES *C(=O)OCC(COP(=O)([O-])OP(=O)([O-])O[C@@H]1O[C@H](CO)[C@H](O[C@H]2O[C@H](C)[C@@H](O[C@@H]3O[C@H](CO)[C@@H](O[C@H]4O[C@H](C)[C@H](O)C[C@H]4O)[C@H](O)[C@@H]3O)[C@H](O)[C@@H]2O)[C@H](O)[C@H]1O)OC(*)=O; synonyms abequosyl-D-mannosyl-L-rhamnosyl-D-galactose-1-diphospholipid; alpha-D-abequopyranosyl-(1->3)-alpha-D-mannopyranosyl-(1->4)-alpha-L-rhamnopyranosyl-(1->3)-beta-D-galactopyranosyl-diphospholipid; MetaCyc ABEQUOSYL-D-MANNOSYL-RHAMNOSYL-ETCETERA; reaction: CDP-abequose + D-Mannosyl-L-rhamnosyl-D-galactose-1-diphospholipid <=> H+ + CDP + D-abequosyl-D-mannosyl-L-rhamnosyl-D-galactose-1-diphospholipid (rxn19022)
ACETYL-ETCETERA-GALACTOSYLPROTEOGLYCAN (cpd22229): MetaCyc ACETYL-ETCETERA-GALACTOSYLPROTEOGLYCAN; reaction: UDP-N-acetyl-D-galactosamine + GLUCURONYL-ETCETERA-GALACTOSYLPROTEOGLYC <=> UDP + H+ + ACETYL-ETCETERA-GALACTOSYLPROTEOGLYCAN (rxn17540)
ACETYL-GLUCOSAMINYL-ETCETERA-MANNOSYL-R (cpd22230): formula C37H61N3O27R3, charge 1; SMILES *[NH2+][C@H](C(*)=O)C(*)O[C@@H]1O[C@H](CO[C@H]2O[C@H](CO)[C@@H](O)[C@H](O)[C@@H]2O[C@@H]2O[C@H](CO)[C@@H](O)[C@H](O)[C@H]2NC(C)=O)[C@@H](O)[C@H](O[C@H]2O[C@H](CO)[C@@H](O)[C@H](O)[C@@H]2O[C@@H]2O[C@H](CO)[C@@H](O)[C@H](O)[C@H]2NC(C)=O)[C@@H]1O; synonyms N-acetyl-beta-D-glucosaminyl-1,2-alpha-D-mannosyl-1,6-(N-acetyl-beta-D-glucosaminyl-1,2-alpha-D-mannosyl-1,3)-beta-D-mannosyl-R; N-acetyl-beta-D-glucosaminyl-1,2-alpha-D-mannosyl-1,6-(N-acetyl-beta-D-glucosaminyl-1,2-alpha-D-mannosyl-1,3)-beta-D-mannosyl-[protein]; MetaCyc ACETYL-GLUCOSAMINYL-ETCETERA-MANNOSYL-R; reaction: UDP-N-acetylglucosamine + MANNOSYL-ETCETERA-MANNOSYL-R <=> UDP + H+ + ACETYL-GLUCOSAMINYL-ETCETERA-MANNOSYL-R (rxn24490)
acifluorfen (cpd22233): formula C14H6ClF3NO5, charge -1, mass 361.0; SMILES O=C([O-])c1cc(Oc2ccc(C(F)(F)F)cc2Cl)ccc1[N+](=O)[O-]; InChIKey NUFNQYOELLVIPL-UHFFFAOYSA-M; MetaCyc ACIFLUORFEN
ACYL1-6GALBETA1-3ACYL2GRO (cpd22236): formula C12H15O11R3, charge 0; SMILES *C(=O)OC[C@H](CO[C@@H]1O[C@H](COC(*)=O)[C@H](O)[C@H](O)[C@H]1O)OC(*)=O; synonyms an acyl1->6Galbeta1->3acyl2Gro; an acyl1-monogalactosyl-diacylglycerol; an acylmono-beta-D-galactosyldiacylglycerol; MetaCyc ACYL1-6GALBETA1-3ACYL2GRO; reaction: 2 D-Galactosyl-12-diacyl-glycerols <=> ACYL1-6GALBETA1-3ACYL2GRO + MONO-BETA-D-GALACTOSYLACYLGLYCEROL (rxn19745)
ACYLDOLICHOL (cpd22237): formula C81H131O2R, charge 0; SMILES *C(=O)OCC[C@@H](C)CC/C=C(/C)CC/C=C(/C)CC/C=C(/C)CC/C=C(/C)CC/C=C(/C)CC/C=C(/C)CC/C=C(/C)CC/C=C(/C)CC/C=C(/C)CC/C=C(/C)CC/C=C(/C)CC/C=C(/C)CC/C=C(\C)CC/C=C(\C)CCC=C(C)C; synonyms an acyldolichol; MetaCyc ACYLDOLICHOL; reaction: Lecithin + DOLICHOL <=> 2-Lysophosphatidylcholines + ACYLDOLICHOL (rxn17486)
adenine-ring (cpd22238): formula C5H5N5, charge 0, mass 135.128; MetaCyc ADENINE-RING
adenosine 5'-carboxamide (cpd22239): formula C10H12N6O4, charge 0, mass 280.0; SMILES NC(=O)[C@H]1O[C@@H](n2cnc3c(N)ncnc32)[C@H](O)[C@@H]1O; InChIKey BLMHAOGGJQDPLX-LKCKTBJASA-N; MetaCyc ADENOSINE-5-CARBOXAMIDE
ADP-Aldoses (cpd22241): formula C10H12N5O10P2R, charge -2; SMILES *OP(=O)([O-])OP(=O)([O-])OC[C@H]1O[C@@H](n2cnc3c(N)ncnc32)[C@H](O)[C@@H]1O; synonyms an ADP-aldose; MetaCyc ADP-Aldoses; reaction: ADP + Alpha-D-aldose-1-phosphates <=> Phosphate + ADP-Aldoses (rxn17708)
ADP-D-Ribosyl-Acceptors (cpd22242): synonyms an ADP-D-ribosyl acceptor; MetaCyc ADP-D-Ribosyl-Acceptors
ADP group (cpd22244): formula C10H12N5O10P2, charge 0, mass 424.18; MetaCyc ADP-GROUP